# serine carboxypeptidase-like clade II
KEGG ortholog K16297
Symbol: SCPL-II
EC: 3.4.16.-

Functional classification:
  KEGG Orthology (KO) > Brite Hierarchies > Protein families: metabolism > Peptidases and inhibitors
  Peptidases and inhibitors > Serine peptidases > Family S10

Genes in model organisms:
  Arabidopsis thaliana (thale cress): scpl31, SCPL45, scpl44, SCPL32, scpl38, SCPL43, scpl22, scpl23, scpl46, scpl28, scpl26, scpl25, SCPL27, scpl33, scpl36, scpl37, scpl39, AT3G56540, scpl40, scpl30, BRS1, scpl29, scpl35, SCPL34, scpl41, scpl42
  Oryza sativa japonica (Japanese rice): 107275811, 107276311, 136351654, 4324053, 4326839, 4326840, 4327407, 4330073, 4330996, 4331912, 4332998, 4335700, 4336450, 4337873, 4338250, 4340344, 4342144, 4344152, 4350066, 9266065, 9267706

References:
  Fraser CM et al. An expression and bioinformatics analysis of the Arabidopsis serine carboxypeptidase-like gene family. Plant Physiol 138:1136-48 (2005) PMID:15908604
  Zhou A and Li J. Arabidopsis BRS1 is a secreted and active serine carboxypeptidase. J Biol Chem 280:35554-61 (2005) PMID:16123046
